IFITM2: pathway-derived functional interactions
Reactome functional interaction network. Organism: Homo sapiens.

IFITM2 is acted on by [expression control] STAT1, STAT2.